Causal activity model. Organism: Saccharomyces cerevisiae S288C.

Other statements:
- CPX-1277 (located in nucleus) [direct assay: PMID 15455074]

Gene products: CPX-1277

Model: enabled by INO2INO4 Scer